KRR1: pathway-derived functional interactions
Reactome functional interaction network. Organism: Homo sapiens.

KRR1 is acted on by [activation, catalysis] EXOSC10, EXOSC5, MTREX, XRN2.
KRR1 is acted on by [activation, same complex, shared input] FCF1, HEATR1, NOL11, NOL6, RPS14, RPS2, RPS6, RPS7, RPS9, RRP36, RRP7A, UTP15, UTP18, UTP4, WDR43, WDR75.
KRR1 is acted on by [activation] BOP1, FTSJ3, NCL, NIP7, NOL12, RBM28, RPS11, RPS13, RPS15A, RPS16, RPS23, RPS24, RPS27, RPS27L, RPS28, RPS3A, RPS5, RPS8, RRP1.
KRR1 is acted on by [catalysis] C1D, EXOSC1, EXOSC2, EXOSC3, EXOSC4, EXOSC6, EXOSC7, EXOSC8, EXOSC9, MPHOSPH6.
KRR1 is functionally linked, without direction, to [same complex] BMS1, DCAF13, DDX47, DDX49, DDX52, DHX37, EMG1, FBL, IMP3, IMP4, MPHOSPH10, NOC4L, NOP14, NOP56, NOP58, PDCD11, PWP2, RCL1, RRP9, SNU13, TBL3, UTP11, UTP14A, UTP20, UTP25, UTP3, UTP6, WDR3, WDR36, WDR46.